MNXR102888: Phospholipase A2 (C18:1,C18:1)

Reaction: (9Z)-octadecenoate (MNXM1364393) + Lysophosphatidylcholine (homo sapiens, C18:1) (MNXM147137) = Phosphatidylcholine (homo sapiens, C18:1, C18:1) (MNXM147268) + H2O (WATER)
Not balanced or not checked.
Compounds:
- (9Z)-octadecenoate (MNXM1364393; chebi:30823), C18H33O2, charge -1, SMILES CCCCCCCC/C=C\CCCCCCCC(=O)[O-]
- Lysophosphatidylcholine (homo sapiens, C18:1) (MNXM147137; biggM:lpchol_hs_18_1)
- Phosphatidylcholine (homo sapiens, C18:1, C18:1) (MNXM147268; biggM:pchol_hs_18_1_18_1)
- H2O (WATER; mnx:WATER), H2O, charge 0, SMILES [H]O[H]

The same reaction in each source database:
- BiGG PLA2_2_18_1_18_1 (Phospholipase A2 (C18:1,C18:1)): H+ + Octadecenoate (n-C18:1) + Lysophosphatidylcholine (homo sapiens, C18:1) = H2O H2O + Phosphatidylcholine (homo sapiens, C18:1, C18:1)
